Olfr303 (MGI:MGI:3030137)
GO-CAM causal activity model. Organism: Mus musculus.

Annotated activities:
- Or6aa1 acts causally upstream of or within sensory perception of smell [PMID 14611657]
- Or6aa1 acts causally upstream of or within G protein-coupled receptor signaling pathway [PMID 14611657]
- Or6aa1 has olfactory receptor activity [PMID 14611657]
Other statements:
- Or6aa1 (located in membrane) [PMID 14611657]